Variant: MET kinase domain mutation
KEGG variant 4233v1, Homo sapiens
Type: Gain of function
Gene: MET  hepatocyte growth factor receptor isoform b preproprotein

Variations:
* mutation V1110I; ClinVar: 186141; dbSNP: rs5030821; COSM: 3724572
* mutation H1112Y; ClinVar: 376068; dbSNP: rs121913244; COSM: 696
* mutation M1149T; ClinVar: 13881; dbSNP: rs121913668; COSM: 704
* mutation V1206L; ClinVar: 13882; dbSNP: rs121913669; COSM: 3724576 5015793
* mutation L1213V; ClinVar: 13886; dbSNP: rs121913673; COSM: 688
* mutation V1238I; ClinVar: 13883; dbSNP: rs121913670; COSM: 1673476
* mutation D1246H; ClinVar: 376728; dbSNP: rs121913671; COSM: 689
* mutation M1268T; ClinVar: 376126; dbSNP: rs121913245; COSM: 691
* mutation T1191I; ClinVar: 13888; dbSNP: rs121913675; COSM: 693
* mutation M1268I; ClinVar: 13889; dbSNP: rs121913676; COSM: 694
* mutation K1262R; ClinVar: 13890; dbSNP: rs121913677; COSM: 695
* mutation H1112L; COSM: 698
* mutation H1124D; COSM: 697

Networks:
* ERK signaling (cancer) (nt06210)
* PI3K signaling (cancer) (nt06214)
* Hepatocellular carcinoma (nt06263)
* Renal cell carcinoma (nt06264)
* MAPK signaling (nt06526)
* PI3K signaling (nt06530)

Diseases:
* Renal cell carcinoma (H00021)
* Hepatocellular carcinoma (H00048)

References:
* Schmidt L et al. Novel mutations of the MET proto-oncogene in papillary renal carcinomas. Oncogene 18:2343-50 (1999) doi:10.1038/sj.onc.1202547
* Park WS et al. Somatic mutations in the kinase domain of the Met/hepatocyte growth factor receptor gene in childhood hepatocellular carcinomas. Cancer Res 59:307-10 (1999) PMID:9927037
